bisphenol A
Phalacrocorax carbo, Comparative Toxicogenomics Database, MeSH C006780

Bisphenol A results in decreased expression of mRNA:
- GSTM.1 (PMID 16509360)
